Reaction: Myxol <=> 4-Ketomyxol
KEGG reaction R07549

Equation
Myxol <=> 4-Ketomyxol

Compounds
  Myxol (C15919, C40H56O3)
  4-Ketomyxol (C15928, C40H54O4)

Substrate-product pairs
  Myxol / 4-Ketomyxol (RC01991)

Orthologs
  beta-carotene/zeaxanthin 4-ketolase (crtW, BKT, K09836)

Comment
  beta-carotene ketolase(crtW)
